MNXR174317: (1->2)-alpha-D-glucosyl-branched-dextran 2-glucohydrolase

Reaction: alpha-D-glucose (MNXM1105027) = DEXTRAN (MNXM733429) + H2O (WATER)
Not balanced or not checked.
Compounds:
- alpha-D-glucose (MNXM1105027; chebi:17925), C6H12O6, charge 0, SMILES OC[C@H]1O[C@H](O)[C@H](O)[C@@H](O)[C@@H]1O
- DEXTRAN (MNXM733429; seedM:cpd26850), C54H90O46*2, charge 0, SMILES [*]OC[C@H]1O[C@H](OC[C@H]2OC(OC[C@H]3O[C@H](OC[C@H]4O[C@H](OC[C@H]5O[C@H](OC[C@H]6O[C@H](O[*])[C@H](O)[C@@H](O)[C@@H]6O)[C@H](O)[C@@H](O[C@H]6O[C@H](CO[C@H]7O[C@H](CO)[C@@H](O)[C@H](O)[C@H]7O)[C@@H](O)[C@H](O)[C@H]6O)[C@@H]5O)[C@H](O)[C@@H](O)[C@@H]4O)[C@H](O)[C@@H](O)[C@@H]3O[C@H]3O[C@H](CO)[C@@H](O)[C@H](O)[C@H]3O)[C@H](O)[C@@H](O)[C@@H]2O)[C@H](O)[C@@H](O)[C@@H]1O
- H2O (WATER; mnx:WATER), H2O, charge 0, SMILES [H]O[H]
EC numbers: 3.2.1.115 (branched-dextran exo-1,2-alpha-glucosidase)

The same reaction in each source database:
- ModelSEED rxn17903 ((1->2)-alpha-D-glucosyl-branched-dextran 2-glucohydrolase; 3.2.1.115-RXN.c; branched-dextran exo-1,2-alpha-glucosidase; dextran 1,2-alpha-glucosidase; dextran alpha-1,2 debranching enzymel 1,2-alpha-D-glucosyl-branched-dextran 2-glucohydrolase): H2O + DEXTRAN = alpha-D-Glucose
